vinclozolin
Gobiocypris rarus, Comparative Toxicogenomics Database, MeSH C025643

Vinclozolin results in decreased expression of mRNA:
- CRH, NR3C1, POMC (PMID 21570938)
